Pathway: glycolysis
Organism: Polynucleobacter necessarius subsp. necessarius (strain STIR1)

Class: Carbohydrate degradation

Sub-pathway: D-glyceraldehyde 3-phosphate from glycerone phosphate
Step 1 of 1: Triosephosphate isomerase, gene tpiA (Pnec_0819), UniProt B1XUJ6, EC 5.3.1.1
  D-glyceraldehyde 3-phosphate = dihydroxyacetone phosphate [RHEA:18585]
  Location: Cytoplasm
  Function: Involved in the gluconeogenesis. Catalyzes stereospecifically the conversion of dihydroxyacetone phosphate (DHAP) to D-glyceraldehyde-3-phosphate (G3P).
  Evidence for the pathway: by sequence model

Sub-pathway: pyruvate from D-glyceraldehyde 3-phosphate
Step 3 of 5: 2,3-bisphosphoglycerate-dependent phosphoglycerate mutase, gene gpmA (Pnec_1653), UniProt B1XS92, EC 5.4.2.11
  (2R)-2-phosphoglycerate = (2R)-3-phosphoglycerate [RHEA:15901]
  Function: Catalyzes the interconversion of 2-phosphoglycerate and 3-phosphoglycerate.
  Evidence for the pathway: by sequence model
Step 4 of 5: Enolase, gene eno (Pnec_0897), UniProt B1XUR8, EC 4.2.1.11
  (2R)-2-phosphoglycerate = phosphoenolpyruvate + H2O [RHEA:10164]
  Cofactors: Mg(2+)
  Location: Cytoplasm. Secreted. Cell surface
  Evidence for the pathway: by sequence model
